Pathway figure: Regulatory mechanism of aromatase and '2-cell, 2-gonadotropin hypothesis'
Paper: Estrogen disorders: Interpreting the abnormal regulation of aromatase in granulosa cells (Review). Ting Liu, et al. Int J Mol Med. 2021 May;47(5):73. PMC7952251, Figure 2
Possible Homo sapiens genes, matched automatically to the figure's text: FSHR, IGF1, IGF1R, SMAD2, CEBPB

Caption: Regulatory mechanism of aromatase and '2-cell, 2-gonadotropin hypothesis'. The left panel illustrates that follicles are mainly composed of oocytes, granulosa cells and theca cells. Androstenedione and androsterone secreted by theca cells penetrate into granulosa cells and are converted into estrone and estradiol by the aromatase in granulosa cells under the stimulation of FSH and LH hormones. A small part acts on the ovaries, and the majority is released into the blood, collectively referred to as the '2-cell, 2-gonadotropin hypothesis'. The right panel mainly introduces the regulatory mechanism of aromatase in granulosa cells. FSH and LH bind to receptors and regulate CYP19A1 through PKA pathway. At the same time, IGF-1 binds to its receptor to activate PI3K/Akt, which upregulates the expression of CYP19; T3 cooperates with FSH also to acts on aromatase via PI3K/AKT pathway. The inhibition of the hormone-stimulated ERK with PD98059 can act on c-fos, causing the upregulation of CYP19 and the downregulation of CYP17. LH, luteinizing hormone; FSH, follicle-stimulating hormone; ERK, extracellular signal-regulated kinase; PI3K, phosphoinositide 3-kinase; PKA, protein kinase A; cAMP, cyclic adenosine monophosphate; CEBPB, CCAAT/enhancer-binding protein beta.
